Candidate Homo sapiens genes, from OCR of the figure and alias matching: CCR1

Caption: The protein–protein interaction network simulated by STRING. (A) Protein–protein interaction is presented for the identified proteins in kiwifruit undergo ripening. Arabidopsis thaliana and confidence level of 0.4 were used for analysis parameters. Different line colors represent the types of evidence used in predicting the associations: gene fusion (red), neighborhood (green), co-occurrence across genomes (blue), co-expression (black), experimental (purple), association in curated databases (light blue), or co-mentioned in PubMed abstracts (yellow). Six clusters of highly interacting protein nodes are marked with oval dotted lines and include proteins involved in metabolism, energy, protein synthesis, protein destination, and disease/defense functional categories. Biological pathway (B) and molecular function (C) networks generated by BiNGO. GO categories of TAIR homologous proteins are presented in kiwifruit undergo ripening. The size of the node is related to the number of proteins and the color represents the p-value for the statistical significance of the overrepresented GO term.
Paper: Coupling of Physiological and Proteomic Analysis to Understand the Ethylene- and Chilling-Induced Kiwifruit Ripening Syndrome. Ioannis S. Minas, et al. Front Plant Sci. 2016;7:120. PMC4753329, F5
Pathway figure: The protein–protein interaction network simulated by STRING
